MNXR199545: fructosyl amine oxidase (fructosamine-forming)

Reaction: (1-deoxy-D-fructos-1-yl)amine + H2O2 + 6-oxohexanoate = N-(1-deoxy-D-fructos-1-yl)-6-aminohexanoate + O2 + H2O
Mass and charge balanced.
EC numbers: 1.5.3.26 (fructosyl amine oxidase (fructosamine-forming))

The same reaction in each source database:
- MetaCyc RXN-22795: N-(1-deoxy-D-fructos-1-yl)-6-aminohexanoate + dioxygen + H2O => (1-deoxy-D-fructos-1-yl)amine + 6-oxohexanoate + hydrogen peroxide
